MNXR120363: reaction in the MetaNetX namespace

Reaction: 9-N-hydroxy-L-tryptophan (MNXM147890) + NADP(+) (MNXM5) + H2O (WATER) = H(+) (MNXM1) + O2 (MNXM735438) + NADPH (MNXM738702) + L-tryptophan (MNXM741553)
Mass and charge balanced.
EC numbers: 1.14.13

The same reaction in each source database:
- MetaCyc RXN-16764: L-tryptophan + dioxygen + NADPH + H+ => 9-N-hydroxy-L-tryptophan + NADP+ + H2O
- ModelSEED rxn42002: NADPH + O2 + L-Tryptophan + H+ = H2O + NADP + 9-N-hydroxy-L-tryptophan
